RHEA:59356: lactobiono-1,5-lactone + H2O = lactobionate + H(+)

Left side:
- lactobiono-1,5-lactone: CHEBI:143068; formula C12H20O11, charge 0; SMILES O=C1O[C@H](CO)[C@@H](O[C@@H]2O[C@H](CO)[C@H](O)[C@H](O)[C@H]2O)[C@H](O)[C@H]1O
- H2O [water]: CHEBI:15377; formula H2O, charge 0; SMILES O
Right side:
- lactobionate: CHEBI:143069; formula C12H21O12, charge -1; SMILES O=C([O-])[C@H](O)[C@@H](O)[C@H](O[C@@H]1O[C@H](CO)[C@H](O)[C@H](O)[C@H]1O)[C@H](O)CO
- H(+) [hydron]: CHEBI:15378; formula H, charge 1; SMILES [H+]
Reaction SMILES (left to right): O=C1O[C@H](CO)[C@@H](O[C@@H]2O[C@H](CO)[C@H](O)[C@H](O)[C@H]2O)[C@H](O)[C@H]1O.[H]O[H]>>O=C([O-])[C@H](O)[C@@H](O)[C@H](O[C@@H]1O[C@H](CO)[C@H](O)[C@H](O)[C@H]1O)[C@H](O)CO.[H+]
Status: approved, chemically balanced.
Comment: This reaction can occur spontaneously.

Literature: PMID:11179980
